MNXR196697: reaction in the MetaNetX namespace

Reaction: Stizolobinic acid (MNXM1108404) + a reduced two electron carrier (MNXM36) = 5-(L-alanin-3-yl)-2-hydroxy-cis,cis-muconate 6-semialdehyde (MNXM1368852) + Acceptor (MNXM8975)
Not balanced or not checked.

The same reaction in each source database:
- MetaCyc RXN-12857: 2,3-seco-dopa + an oxidized electron carrier => stizolobinate + a reduced two electron carrier
